# N-(Long-chain-acyl)ethanolamine
KEGG compound C04080

Properties
Formula: C3H6NO2R

Reactions
N-(Long-chain-acyl)ethanolamine + H2O <=> Long-chain carboxylate + Ethanolamine (R02041, EC 3.5.1.60)

Comment
Generic compound in reaction hierarchy

Cross-references
PubChem: 6774
